C1y-C8y:*-*:C1y+C2x+O1a-C8y+C8x+O1a; C1y-C8y:*-*:C1y+C2y+O1a-C8y+C8y+O1a
KEGG reaction class RC00534 (atom-type changes at the reaction centre, the different atoms and the matched atoms)

## Substrate-product pairs
  3,4-Dihydroxyphthalate / Phthalate 3,4-cis-dihydrodiol
  3,4-Dihydroxyfluorene / (+)-(3S,4R)-cis-3,4-Dihydroxy-3,4-dihydrofluorene
  cis-2,3-Dihydro-2,3-dihydroxy-4'-chlorobiphenyl / 2,3-Dihydroxy-4'-chlorobiphenyl
  3-Chlorocatechol / 3-Chloro-cis-1,2-dihydroxycyclohexa-3,5-diene
  3-(2,3-Dihydroxyphenyl)propanoate / cis-3-(Carboxy-ethyl)-3,5-cyclo-hexadiene-1,2-diol
  cis-3-(3-Carboxyethenyl)-3,5-cyclohexadiene-1,2-diol / trans-2,3-Dihydroxycinnamate
  Styrene-cis-2,3-dihydrodiol / 3-Vinylcatechol
  cis-1,2-Dihydro-3-ethylcatechol / 3-Ethylcatechol
  Biphenyl-2,3-diol / cis-2,3-Dihydro-2,3-dihydroxybiphenyl
  2,3-Dihydroxybenzoate / (2S,3S)-2,3-Dihydro-2,3-dihydroxybenzoate
  2,3-Dihydroxytoluene / Toluene-cis-dihydrodiol

## Reactions
  Phthalate 3,4-cis-dihydrodiol + NAD+ <=> 3,4-Dihydroxyphthalate + NADH + H+ (R09228)
  (+)-(3S,4R)-cis-3,4-Dihydroxy-3,4-dihydrofluorene <=> 3,4-Dihydroxyfluorene + 2 H+ (R07804)
  cis-2,3-Dihydro-2,3-dihydroxy-4'-chlorobiphenyl + NAD+ <=> 2,3-Dihydroxy-4'-chlorobiphenyl + NADH + H+ (R05241)
  3-Chloro-cis-1,2-dihydroxycyclohexa-3,5-diene + NAD+ <=> 3-Chlorocatechol + NADH + H+ (R06857)
  cis-3-(Carboxy-ethyl)-3,5-cyclo-hexadiene-1,2-diol + NAD+ <=> 3-(2,3-Dihydroxyphenyl)propanoate + NADH + H+ (R06784)
  cis-3-(3-Carboxyethenyl)-3,5-cyclohexadiene-1,2-diol + NAD+ <=> trans-2,3-Dihydroxycinnamate + NADH + H+ (R06785)
  Styrene-cis-2,3-dihydrodiol + NAD+ <=> 3-Vinylcatechol + NADH + H+ (R05354)
  cis-1,2-Dihydro-3-ethylcatechol + NAD+ <=> 3-Ethylcatechol + NADH + H+ (R05313)
  cis-2,3-Dihydro-2,3-dihydroxybiphenyl + NAD+ <=> Biphenyl-2,3-diol + NADH + H+ (R05239)
  (2S,3S)-2,3-Dihydro-2,3-dihydroxybenzoate + NAD+ <=> 2,3-Dihydroxybenzoate + NADH + H+ (R01505)
  Toluene-cis-dihydrodiol + NAD+ <=> 2,3-Dihydroxytoluene + NADH + H+ (R04088)

## Pathways
  Phenylalanine metabolism (rn00360)
  Chlorocyclohexane and chlorobenzene degradation (rn00361)
  Dioxin degradation (rn00621)
  Toluene degradation (rn00623)
  Polycyclic aromatic hydrocarbon degradation (rn00624)
  Ethylbenzene degradation (rn00642)
  Styrene degradation (rn00643)
  Biosynthesis of siderophore group nonribosomal peptides (rn01053)
  Metabolic pathways (rn01100)
  Biosynthesis of secondary metabolites (rn01110)
  Microbial metabolism in diverse environments (rn01120)
  Degradation of aromatic compounds (rn01220)

## Orthologs
  2,3-dihydro-2,3-dihydroxybenzoate dehydrogenase [EC:1.3.1.28] (K00216)
  2,3-dihydroxy-2,3-dihydrophenylpropionate dehydrogenase [EC:1.3.1.87] (K05711)
  cis-2,3-dihydrobiphenyl-2,3-diol dehydrogenase [EC:1.3.1.56] (K08690)
  cis-1,2-dihydrobenzene-1,2-diol/chlorobenzene dihydrodiol dehydrogenase [EC:1.3.1.19 1.3.1.119] (K16269)
  phthalate 3,4-cis-dihydrodiol dehydrogenase [EC:1.3.1.-] (K18255)
